Organism: Homo sapiens
Source: Vesiclepedia, tissue

Members (1798):
1. 2, A1BG, A2M, AARS1, ABCC1, ABCC4, ABCE1, ABCF1, ABCF2, ABI1, ABRACL, ABRAXAS2, ACAA2, ACAD9, ACADM, ACADSB, ACADVL, ACAP2, ACAT1, ACAT2, ACLY, ACO1, ACOT13, ACOT7, ACOT9, ACOX1, ACP1, ACSL3, ACSL4, ACTB, ACTBL2, ACTC1, ACTG1, ACTL6A, ACTN1, ACTN4, ACTR1A, ACTR1B, ACTR2, ACTR3, ADAM10, ADAM9, ADAMTS4, ADAMTSL1, ADCY6, ADD3, ADGRE5, ADH5, ADRM1, ADSS2
2. AEBP1, AFAP1, AFDN, AFG3L2, AGPS, AGRN, AGT, AHCY, AHCYL1, AHNAK, AHNAK2, AIDA, AIFM1, AIMP1, AIMP2, AK1, AK2, AK3, AKAP11, AKAP12, AKAP14, AKR1A1, AKR1B1, AKT1S1, ALAD, ALCAM, ALDH18A1, ALDH1A3, ALDH1B1, ALDH1L2, ALDH2, ALDH7A1, ALDH9A1, ALDOA, ALDOC, ALOX12, ALPL, AMBP, ANK1, ANKFY1, ANO6, ANPEP, ANTXR1, ANTXR2, ANXA1, ANXA11, ANXA2, ANXA3, ANXA4, ANXA5
3. ANXA6, AP1S2, AP2A1, AP2A2, AP2M1, AP3B1, AP3M1, AP3S1, APCS, APOA1, APOB, APOD, APOE, APOH, APOL2, APOM, APOOL, APPL2, APRT, ARAP1, ARF1, ARHGAP1, ARHGAP17, ARHGAP18, ARHGAP45, ARHGAP6, ARHGDIB, ARHGEF12, ARL3, ARL6IP5, ARL8A, ARL8B, ARMCX3, ARPC1B, ARPC2, ARPC3, ARPC5, ARPC5L, ARRB1, ARVCF, ASAP1, ASAP2, ASCC2, ASNS, ASPH, ATAD3A, ATAD3B, ATG3, ATIC, ATL3
4. ATP1A1, ATP1B3, ATP2A2, ATP2A3, ATP2B1, ATP2B3, ATP2B4, ATP5F1A, ATP5F1B, ATP5F1C, ATP5F1D, ATP5IF1, ATP5ME, ATP5MF, ATP5PD, ATP5PF, ATP5PO, ATP6V1A, ATP6V1B2, ATP6V1C1, ATP6V1E1, ATP6V1G1, ATP6V1H, ATXN2L, AXL, B2M, B3GAT3, BAG2, BAG3, BAG6, BANF1, BASP1, BAX, BAZ1A, BCAM, BCAP31, BCAT1, BGN, BICD2, BID, BIN1, BIN2, BIN3, BLOC1S3, BLVRB, BMP1, BOLA2, BRK1, BSG, BTF3
5. BTF3L4, BTK, C12orf57, C19orf25, C1QBP, C1QC, C1R, C1S, C1orf198, C3, C4A, C4B, C4BPA, C5, C6, C7, C8A, C8G, C9, CA2, CACNA2D1, CACYBP, CAD, CALR, CALU, CAMK2D, CAND1, CANX, CAP1, CAP2, CAPG, CAPN1, CAPN2, CAPNS1, CAPZA1, CAPZA2, CAPZB, CARM1, CARS1, CASS4, CAT, CAV1, CAVIN1, CAVIN2, CAVIN3, CBARP, CBR1, CBR3, CBS, CC2D1A
6. CCAR2, CCDC14, CCDC22, CCDC47, CCDC50, CCDC6, CCDC80, CCDC88A, CCN1, CCN2, CCNY, CCT2, CCT3, CCT4, CCT5, CCT6A, CCT7, CCT8, CD109, CD226, CD248, CD47, CD84, CD9, CD99, CDC37, CDC42, CDC42BPB, CDC42EP1, CDCP1, CDH11, CDH13, CDH2, CDH6, CDK1, CDS2, CDV3, CEMIP, CEMIP2, CFH, CFL1, CFL2, CHCHD3, CHMP1B, CHMP3, CHMP4B, CHMP5, CHMP6, CHP1, CIAO2B
7. CIB1, CIP2A, CISD2, CIT, CKAP4, CKAP5, CLEC1B, CLIC1, CLIC4, CLINT1, CLIP1, CLMP, CLNS1A, CLPX, CLTA, CLTB, CLTC, CLU, CMIP, CMPK1, CMTM6, CNDP2, CNN2, CNN3, CNP, CNPY3, CNST, CNTNAP1, COL11A1, COL14A1, COL18A1, COL1A1, COL1A2, COL3A1, COL4A2, COL5A1, COL5A2, COL6A1, COL6A2, COL6A3, COLEC12, COLGALT1, COMMD1, COMT, COPA, COPB1, COPB2, COPE, COPG1, COPS3
8. COPS4, CORO1A, CORO1B, CORO1C, CORO7, COTL1, COX20, COX4I1, COX5A, COX5B, COX6B1, COX6C, CP, CPD, CPNE1, CPNE3, CPT1A, CRKL, CSE1L, CSK, CSNK2A2, CSPG4, CSRP1, CSTB, CTNNA1, CTNNA2, CTNNB1, CTNND1, CTPS1, CTSC, CTSZ, CTTN, CUTA, CUX1, CYB5A, CYB5R3, CYFIP1, CYRIB, DAAM1, DAB2, DAG1, DARS1, DBI, DBN1, DBNL, DCBLD2, DCHS1, DCN, DCTN3, DCTN4
9. DCTN6, DDAH1, DDAH2, DDOST, DDR2, DDRGK1, DDT, DDX1, DDX17, DDX19A, DDX21, DDX39A, DDX3X, DDX46, DDX5, DDX6, DECR1, DENR, DERA, DHFR, DHODH, DHRS4, DHX30, DHX9, DIP2B, DLAT, DLD, DLG1, DLST, DMTN, DNAJA1, DNAJA2, DNAJA3, DNAJB11, DNAJB4, DNAJB6, DNAJC10, DNAJC13, DNAJC19, DNAJC3, DNAJC7, DNM1, DNM1L, DOCK10, DOCK7, DOK2, DOK3, DPP3, DPP4, DPY30
10. DPYSL2, DPYSL3, DRG1, DSG2, DUSP3, DYNC1H1, DYNC1I2, DYNC1LI1, DYNC1LI2, DYNC2H1, DYNLRB1, EBNA1BP2, ECH1, ECHS1, ECI1, ECI2, ECM1, ECSIT, EDC4, EDF1, EDIL3, EEA1, EEF1A1, EEF1B2, EEF1G, EEF2, EFNB1, EFTUD2, EGFR, EHBP1, EHBP1L1, EHD1, EHD2, EHD3, EHD4, EIF1AX, EIF2A, EIF2AK2, EIF2S1, EIF2S2, EIF2S3, EIF3A, EIF3B, EIF3C, EIF3D, EIF3E, EIF3I, EIF3J, EIF3L, EIF3M
11. EIF4A1, EIF4B, EIF4H, EIF5, EIF5B, EIF6, ELAVL1, EMC1, EMC2, EMC8, EMD, EMILIN1, EML4, ENAH, ENDOD1, ENG, ENO1, ENO2, ENPP1, EPB41, EPB41L2, EPB41L3, EPHA2, EPHB4, EPN1, EPRS1, EPS15, EPS8, ERBIN, ERCC6L2, ERH, ERLIN1, ERLIN2, ERO1A, ERP29, ERP44, ESAM, ESD, ESYT1, ETF1, ETFA, ETFB, EVA1B, EXOC1, EXOC2, EXOC4, EXOC7, EXOSC6, EZR, F10
12. F11R, F13A1, F2, F3, F5, FABP5, FAM120A, FAM171A1, FARP1, FARSA, FARSB, FASN, FBLN1, FBN1, FBN2, FCER1G, FDPS, FERMT2, FERMT3, FGA, FGB, FGF2, FH, FHOD1, FIP1L1, FIS1, FKBP10, FKBP15, FKBP1A, FKBP2, FKBP3, FKBP4, FKBP9, FLII, FLNA, FLNB, FLNC, FLOT1, FLOT2, FMNL2, FMNL3, FN1, FN3K, FNDC3B, FSCN1, FTL, FTSJ3, FUBP3, FYB1, FYCO1
13. G3BP1, G3BP2, G6PD, GADD45GIP1, GAK, GALK1, GANAB, GAP43, GAPDH, GAPVD1, GARS1, GART, GBE1, GCLM, GCN1, GCSAML, GCSH, GDF15, GDI1, GET3, GFM1, GFPT1, GFPT2, GGA3, GIPC1, GIPC3, GJA1, GK, GLI2, GLIPR2, GLO1, GLRX, GLRX3, GLS, GLUD1, GMFG, GMPPA, GMPPB, GMPR, GMPS, GNA11, GNA13, GNAI1, GNAI2, GNAI3, GNAQ, GNAS, GNAZ, GNB1, GNB2
14. GNB4, GNG11, GNG12, GNG5, GNG7, GNL1, GOLGA2, GOLGA3, GOLIM4, GOT1, GOT2, GP1BA, GP1BB, GP5, GP9, GPC1, GPC4, GPC6, GPI, GPLD1, GPS1, GPX1, GPX3, GPX4, GPX7, GPX8, GRB2, GRPEL1, GSDME, GSN, GSR, GSS, GSTO1, GSTP1, GTPBP2, GYS1, H1-0, H1-2, H1-3, H1-4, H1-5, H2AC20, H2AC6, H2AZ2, H2BC21, H2BC5, H2BC7, H3C11, H3C15, H4C4
15. HADHA, HADHB, HARS1, HBA2, HBB, HDAC1, HDLBP, HEBP1, HECTD3, HGH1, HGS, HINT2, HLA-E, HMGA2, HMOX2, HNRNPA0, HNRNPA2B1, HNRNPA3, HNRNPDL, HNRNPF, HNRNPH1, HNRNPH3, HNRNPK, HNRNPM, HNRNPR, HNRNPU, HNRNPUL2, HOOK3, HP, HPR, HPRT1, HPSE, HRAS, HRG, HSD17B10, HSD17B4, HSDL2, HSP90AA1, HSP90AB1, HSP90B1, HSPA1A, HSPA1B, HSPA1L, HSPA2, HSPA4, HSPA5, HSPA6, HSPA8, HSPA9, HSPB1
16. HSPB6, HSPD1, HSPE1, HSPG2, HSPH1, HTRA2, HUWE1, IARS1, ICAM1, IDE, IDH1, IDH2, IDH3B, IFT172, IFT74, IGBP1, IGF2BP1, IGF2BP2, IGF2BP3, IGF2R, IGFALS, IGFBP5, IGFBP7, IGLL5, IGSF8, IKBIP, IL6ST, ILF3, ILK, IMPA1, INF2, INPPL1, IPO9, IQGAP1, IQGAP2, IRGQ, ISOC1, ITCH, ITGA1, ITGA11, ITGA2, ITGA2B, ITGA3, ITGA4, ITGA5, ITGA6, ITGAV, ITGB1, ITGB3, ITGB5
17. ITIH1, ITIH2, ITIH3, ITIH4, ITPA, ITPR2, ITPR3, ITSN1, IVD, JAK1, JAM3, JUP, KANK2, KARS1, KCTD12, KGD4, KHDRBS1, KHSRP, KIAA1217, KIF13B, KIF14, KIF23, KIF27, KIF2A, KIF2C, KIF3B, KIF4A, KIF5B, KIRREL1, KLC2, KNG1, KPNA2, KPNA3, KPNB1, KRAS, KRT1, KRT18, KRT6B, KTN1, KYAT3, LAMA4, LAMB1, LAMB2, LAMC1, LAMP1, LAMTOR1, LAMTOR2, LAMTOR4, LAP3, LARP4
18. LARP6, LARS1, LASP1, LBP, LCP1, LDHA, LDHB, LETM1, LGALS1, LGALS3, LGALSL, LIMS1, LIN7C, LMAN1, LMNA, LMNB1, LMO7, LOX, LOXL2, LPP, LPXN, LRP1, LRPAP1, LRPPRC, LRRC32, LRRC40, LRRC47, LRRC59, LRRFIP2, LSM12, LSM3, LTA4H, LTBP1, LUM, LUZP1, LYN, MACROH2A1, MAGT1, MAN2B1, MANF, MAOB, MAP1B, MAP2K2, MAP7D1, MAPK1, MAPKAPK2, MAPKAPK3, MAPRE1, MAPRE2, MARCKS
19. MARCKSL1, MARS1, MAT2A, MAT2B, MBL2, MBLAC2, MCAM, MCM3, MCM7, MCTS1, MDH2, ME1, ME2, MEAK7, MESD, MFGE8, MFSD2B, MGLL, MICAL1, MIF, MINDY1, MINK1, MINPP1, MKI67, MME, MMP1, MMP14, MMP2, MMRN1, MMUT, MOB1A, MPHOSPH6, MPIG6B, MPP1, MPST, MRE11, MRPL1, MRPL11, MRPL14, MRPL15, MRPL17, MRPL19, MRPL2, MRPL20, MRPL21, MRPL38, MRPL40, MRPL41, MRPL43, MRPL44
20. MRPL49, MRPL50, MRPS11, MRPS16, MRPS22, MRPS26, MRPS28, MRPS31, MRPS33, MRPS34, MRPS9, MRRF, MSN, MT-ATP8, MT-CO2, MTHFD1, MTHFD1L, MTPN, MVP, MXRA7, MYCBP, MYCT1, MYH10, MYH11, MYH9, MYL1, MYL12A, MYL6, MYL9, MYLK, MYO1B, MYO1C, MYO1E, NAA10, NANS, NAP1L4, NAPG, NARS1, NBAS, NCK2, NCKAP1, NCL, NCLN, NDUFA12, NDUFA2, NDUFA7, NDUFB1, NDUFB11, NDUFB4, NDUFS5
21. NDUFS6, NDUFS7, NDUFV3, NECTIN2, NEDD4, NEGR1, NEK7, NENF, NEO1, NES, NF2, NHERF1, NHERF2, NHLRC2, NIBAN1, NIBAN2, NID1, NID2, NIPSNAP1, NIPSNAP2, NIT2, NMD3, NME1, NME2, NNT, NOMO3, NONO, NOP56, NOP58, NOTCH2, NPEPPS, NPM1, NRAS, NRBP1, NT5C3A, NT5E, NTM, NUBP2, NUBPL, NUCB1, NUCB2, NUDC, NUMA1, NUMB, NUP155, NUP188, NUTF2, NXN, OAT, OGA
22. OLFML3, OPA1, OPTN, OSBP, OSBPL3, OSTF1, OTUD6B, OXCT1, OXR1, OXSR1, P2RX1, P2RY1, P3H1, P4HA1, P4HA2, P4HB, PA2G4, PABPC1, PACSIN2, PACSIN3, PAFAH1B2, PAFAH1B3, PAK2, PALLD, PALS2, PAPSS1, PARK7, PARP4, PARVB, PAWR, PC, PCBD1, PCBP1, PCK2, PCMT1, PCNA, PCOLCE, PDAP1, PDCD5, PDCD6IP, PDHA1, PDHB, PDHX, PDIA4, PDIA5, PDIA6, PDLIM1, PDLIM4, PDLIM5, PDLIM7
23. PDXK, PEA15, PEBP1, PECAM1, PEF1, PELO, PF4, PFAS, PFDN2, PFDN4, PFDN5, PFDN6, PFKL, PFKM, PFKP, PFN1, PGAM1, PGAM5, PGK1, PGLS, PGLYRP2, PGM1, PGM2, PGM3, PGP, PGRMC1, PGRMC2, PHB1, PHB2, PHGDH, PHLDA2, PHLDB1, PHPT1, PI4K2A, PICALM, PIK3R1, PIN1, PIP4K2A, PIP4K2B, PITPNB, PITRM1, PKHD1L1, PKM, PKN1, PKN2, PLAT, PLCB3, PLCG2, PLCH1, PLEC
24. PLEK, PLEKHG4B, PLEKHO2, PLG, PLIN3, PLOD1, PLOD2, PLOD3, PLS3, PLXNA4, PLXNB2, PLXND1, PMPCA, PMVK, PNKD, PNN, PNP, PNPT1, POFUT1, POGLUT3, POLDIP3, POLR1C, POLR2A, PON1, POSTN, PPA1, PPA2, PPBP, PPFIBP1, PPIA, PPIB, PPID, PPM1B, PPM1F, PPP1CB, PPP1R12A, PPP1R13L, PPP1R14A, PPP1R14B, PPP1R18, PPP2CA, PPP2R1A, PPP3CA, PRAF2, PRC1, PRDX1, PRDX2, PRDX3, PRDX4, PRDX5
25. PRDX6, PREB, PRKAA1, PRKACA, PRKAR1A, PRKAR2A, PRKAR2B, PRKCA, PRKCB, PRKCD, PRKCSH, PRKG1, PRMT3, PROS1, PRPS1, PRPSAP2, PRRC1, PRSS12, PRSS23, PSAT1, PSMA1, PSMA2, PSMA3, PSMA5, PSMA7, PSMB1, PSMB4, PSMB6, PSMB7, PSMB8, PSMC1, PSMC2, PSMC4, PSMC5, PSMC6, PSMD1, PSMD11, PSMD13, PSMD14, PSMD2, PSMD3, PSMD4, PSMD5, PSMD6, PSMD7, PSME1, PSTPIP2, PTBP1, PTGES2, PTGFRN
26. PTGS1, PTGS2, PTK7, PTPN1, PTPN11, PTPN12, PTPN23, PTPN6, PTPRC, PTPRF, PTPRJ, PTRH2, PTX3, PURA, PURB, PVR, PXDN, PYCR1, PYCR2, PYCR3, PYGB, PYGL, QARS1, QDPR, QNG1, QSOX1, RAB10, RAB11B, RAB11FIP5, RAB12, RAB13, RAB14, RAB18, RAB1A, RAB21, RAB27B, RAB2A, RAB3GAP1, RAB5A, RAB5B, RAB5C, RAB6A, RAB6B, RAB7A, RAB8A, RAC1, RAC2, RACGAP1, RACK1, RAD23B
27. RAE1, RALA, RALB, RANBP1, RANGAP1, RAP1B, RAP1GAP2, RAP1GDS1, RAP2B, RAP2C, RAPH1, RARS1, RASA3, RASGRP2, RBM14, RBM3, RBMS1, RBP4, RCN1, RCN2, RCN3, RDH11, RDX, REEP5, REXO2, RGCC, RGS10, RGS19, RHOA, RHOG, RINL, RIPOR1, RNH1, ROCK1, ROCK2, RP2, RPIA, RPL10A, RPL11, RPL12, RPL13, RPL13A, RPL14, RPL15, RPL19, RPL21, RPL22, RPL22L1, RPL23, RPL23A
28. RPL26, RPL27, RPL29, RPL3, RPL30, RPL31, RPL34, RPL35A, RPL36, RPL36AL, RPL38, RPL4, RPL5, RPL6, RPL7, RPL7A, RPL8, RPLP0, RPLP1, RPLP2, RPN1, RPN2, RPS10, RPS12, RPS13, RPS14, RPS16, RPS17, RPS18, RPS19, RPS2, RPS20, RPS21, RPS23, RPS25, RPS26, RPS27, RPS27A, RPS28, RPS29, RPS3, RPS3A, RPS4X, RPS6, RPS7, RPS8, RPS9, RRAS, RRAS2, RRBP1
29. RSU1, RTCB, RTN4, RTRAF, RUFY1, RUVBL1, RUVBL2, S100A10, S100A11, S100A13, S100A16, S100A4, S100A8, SAA4, SACM1L, SACS, SAR1A, SARS1, SART3, SBDS, SCAMP3, SCARB2, SCFD1, SCP2, SCRIB, SCRN1, SDC4, SDCBP, SDF2, SDF2L1, SDHA, SDHB, SEC11A, SEC13, SEC16A, SEC22B, SEC24B, SEC24D, SEC61B, SEC61G, SEL1L, SELENOF, SEMA5B, SEPTIN2, SEPTIN6, SEPTIN9, SERBP1, SERPINA1, SERPINA10, SERPINA3
30. SERPINB1, SERPINB6, SERPINB9, SERPINC1, SERPIND1, SERPINE1, SERPINE2, SERPINF1, SERPINH1, SET, SF1, SF3A1, SF3B6, SFN, SFPQ, SFXN1, SFXN3, SGCD, SGTA, SH3BGRL, SH3BGRL3, SH3BP1, SH3BP4, SH3GL1, SH3GLB1, SH3PXD2B, SHMT2, SIRPA, SKAP2, SLA2, SLC12A2, SLC12A9, SLC16A1, SLC16A3, SLC17A8, SLC1A5, SLC20A2, SLC25A12, SLC25A13, SLC25A24, SLC25A5, SLC25A6, SLC27A4, SLC2A3, SLC3A2, SLC4A1, SLC4A7, SLC6A4, SLC7A5, SLIRP
31. SLK, SMAD1, SMAD3, SMARCA4, SMC2, SMC3, SMC4, SMS, SMTN, SNAP23, SNAP29, SNAPIN, SND1, SNRNP200, SNRPD3, SNTB1, SNTB2, SNX1, SNX2, SNX3, SNX5, SNX6, SNX9, SOD2, SPAG9, SPART, SPP2, SPTA1, SPTAN1, SPTB, SPTBN1, SPTLC2, SQOR, SQSTM1, SRC, SRI, SRM, SRP19, SRP72, SRP9, SRPRA, SRPX, SRRM2, SRSF3, SRSF6, SRSF7, SSBP1, SSR4, ST13, STAM2
32. STAT1, STAT3, STAT5A, STIM1, STIP1, STK10, STK24, STK39, STMN1, STOML2, STRAP, STRIP1, STRN, STRN3, STT3B, STX11, STX12, STX2, STX4, STX7, STXBP1, STXBP2, STXBP3, SUB1, SUCLG2, SUGT1, SULT1A3, SULT1A4, SUPT16H, SVIP, SWAP70, SYK, SYNCRIP, SYNJ2BP, TAGLN, TAGLN2, TALDO1, TAOK1, TAOK2, TAOK3, TARDBP, TARS1, TAX1BP3, TBC1D9B, TBCB, TCHH, TCP1, TEC, TENM3, TENM4
33. TES, TF, TFRC, TGFB1, TGFB1I1, TGFBI, TGM2, TGOLN2, THAP1, THBS1, THBS2, THRAP3, THSD4, TIMM44, TIMM50, TIMM9, TIMP2, TIMP3, TJP1, TJP2, TKFC, TLN1, TLN2, TLNRD1, TMED10, TMED4, TMED8, TMED9, TMEM200A, TMEM263, TMEM30A, TMEM43, TMOD3, TMPO, TMSB10, TMSB4X, TMX1, TMX3, TNC, TNFAIP8, TNKS1BP1, TNPO1, TNS1, TOLLIP, TOM1, TOM1L2, TOMM22, TOMM34, TOMM40, TOMM6
34. TOMM7, TOMM70, TOR1AIP1, TOR4A, TP53BP2, TPBG, TPD52L2, TPI1, TPM1, TPM2, TPM3, TPM4, TPP2, TPR, TRA2B, TRAM1, TRAP1, TRAPPC6B, TREML1, TRIM25, TRIM28, TRIM56, TRIM58, TRIOBP, TRIP10, TRIP6, TRPV2, TST, TTN, TTR, TUBA1A, TUBA1B, TUBA1C, TUBA4A, TUBB1, TUBB2A, TUBB3, TUBB4A, TUBB4B, TUBB6, TUBB8, TUBGCP3, TUFM, TWF1, TWF2, TXLNA, TXN, TXNDC12, TXNL1, TXNRD2
35. TYMP, TYMS, U2AF1, UAP1, UBA1, UBA6, UBA7, UBAP1, UBAP2L, UBASH3B, UBE2C, UBE2D3, UBE2M, UBE2N, UBE2V1, UBE2V2, UBQLN1, UBQLN2, UBR4, UBTD1, UFC1, UFL1, UFM1, UGDH, UGGT1, UGP2, UMPS, UNC13D, UNC45A, UPF1, UQCRB, UQCRC1, UQCRC2, UQCRFS1, UQCRH, UROD, USO1, USP10, USP5, USP9X, UTRN, VAMP3, VAMP5, VAMP8, VAPA, VAPB, VARS1, VASP, VAT1, VBP1
36. VCAN, VCL, VCP, VDAC1, VDAC2, VIL1, VIM, VPS13A, VPS13D, VPS18, VPS29, VPS33B, VPS35, VPS37B, VPS4A, VPS4B, VSIR, VTI1B, VTN, VWF, WARS1, WASF2, WDR1, WDR11, WIPF1, XPNPEP1, XPNPEP3, XRCC5, XRCC6, YARS1, YBX1, YBX3, YKT6, YME1L1, YTHDF2, YWHAB, YWHAE, YWHAG, YWHAH, YWHAQ, YWHAZ, ZC3H15, ZC3HAV1, ZDHHC5, ZMPSTE24, ZNF326, ZNRD2, ZYX

Category: Umblical cord mesenchymal stem cells